ModelSEED model template for fungi. Each reaction is followed by the functional roles that bring it into a model.

NADPH + O2 + H+ + Cholesterol <=> H2O + NADP + 7alpha-Hydroxycholesterol (rxn01067; conditional)
NAD + 7alpha-Hydroxycholesterol <=> NADH + H+ + 7alpha-Hydroxycholest-4-en-3-one (rxn02972; conditional)
  requires: cholest-5-ene-3beta,7alpha-diol 3beta-dehydrogenase (EC 1.1.1.181)
NADPH + O2 + H+ + 7alpha-Hydroxycholest-4-en-3-one <=> H2O + NADP + 7alpha,12alpha-Dihydroxycholest-4-en-3-one (rxn03297; conditional)
NADP + 7alpha,12alpha-Dihydroxy-5beta-cholestan-3-one <=> NADPH + H+ + 7alpha,12alpha-Dihydroxycholest-4-en-3-one (rxn03294; conditional)
H2O + Glycochenodeoxycholate <=> Glycine + Chenodiol (rxn02795; conditional)
ATP + CoA + Chenodiol <=> PPi + AMP + Chenodeoxycholoyl-CoA (rxn02794; conditional)
Propionyl-CoA + Chenodeoxycholoyl-CoA <=> CoA + 3alpha,7alpha-Dihydroxy-5beta-24-oxocholestanoyl-CoA (rxn14138; conditional)
NAD + 3alpha,7alpha,24-Trihydroxy-5beta-cholestanoyl-CoA <=> NADH + H+ + 3alpha,7alpha-Dihydroxy-5beta-24-oxocholestanoyl-CoA (rxn03287; conditional)
  requires: 3-hydroxyacyl-CoA dehydrogenase (EC 1.1.1.35)
H2O + Taurochenodeoxycholate <=> Taurine + Chenodiol (rxn02796; conditional)
Taurine + Choloyl-CoA <=> CoA + H+ + Taurocholate (rxn02640; conditional)
H2O + Taurocholate <=> Taurine + Cholate (rxn02015; conditional)
ATP + CoA + Cholate <=> PPi + AMP + Choloyl-CoA (rxn02014; conditional)
Glycine + Choloyl-CoA <=> CoA + H+ + Glycocholate (rxn02638; conditional)
H2O + Glycocholate <=> Glycine + Cholate (rxn04068; conditional)
NADPH + O2 + H+ + 5beta-Cholestane-3alpha,7alpha-diol <=> H2O + NADP + 5beta-Cholestane-3alpha,7alpha,26-triol (rxn03283; conditional)
NADPH + O2 + H+ + 3alpha,7alpha,12alpha-Trihydroxycoprostane <=> H2O + NADP + 5beta-Cholestane-3alpha,7alpha,12alpha,26-tetrol (rxn03284; conditional)
H2O + 3alpha,7alpha-Dihydroxy-5beta-cholest-24-enoyl-CoA <=> 3alpha,7alpha,24-Trihydroxy-5beta-cholestanoyl-CoA (rxn03286; conditional)
NAD + 3alpha,7alpha,12alpha,24-Tetrahydroxy-5beta-cholestanoyl-CoA <=> NADH + H+ + 3alpha,7alpha,12alpha-Trihydroxy-5beta-24-oxocholestanoyl-CoA (rxn03289; conditional)
  requires: 3-hydroxyacyl-CoA dehydrogenase (EC 1.1.1.35)
Propionyl-CoA + Choloyl-CoA <=> CoA + 3alpha,7alpha,12alpha-Trihydroxy-5beta-24-oxocholestanoyl-CoA (rxn02639; conditional)
3alpha,7alpha,12alpha,24-Tetrahydroxy-5beta-cholestanoyl-CoA <=> H2O + 3alpha,7alpha,12alpha-Trihydroxy-5beta-cholest-24-enoyl-CoA (rxn03290; conditional)
NAD + 5beta-Cholestane-3alpha,7alpha-diol <=> NADH + H+ + 7alpha-Hydroxy-5beta-cholestan-3-one (rxn03292; conditional)
  requires: 3alpha-hydroxysteroid dehydrogenase (B-specific) (EC 1.1.1.50)
NADP + 7alpha-Hydroxy-5beta-cholestan-3-one <=> NADPH + H+ + 7alpha-Hydroxycholest-4-en-3-one (rxn03291; conditional)
NADP + 5beta-Cholestane-3alpha,7alpha-diol <=> NADPH + H+ + 7alpha-Hydroxy-5beta-cholestan-3-one (rxn03293; conditional)
  requires: 3alpha-hydroxysteroid dehydrogenase (B-specific) (EC 1.1.1.50)
NAD + 3alpha,7alpha,12alpha-Trihydroxycoprostane <=> NADH + H+ + 7alpha,12alpha-Dihydroxy-5beta-cholestan-3-one (rxn03295; conditional)
  requires: 3alpha-hydroxysteroid dehydrogenase (B-specific) (EC 1.1.1.50)
NADP + 3alpha,7alpha,12alpha-Trihydroxycoprostane <=> NADPH + H+ + 7alpha,12alpha-Dihydroxy-5beta-cholestan-3-one (rxn03296; conditional)
  requires: 3alpha-hydroxysteroid dehydrogenase (B-specific) (EC 1.1.1.50)
NADPH + O2 + H+ + Cholesterol <=> H2O + NADP + Cerebrosterol (rxn04986; conditional)
NADPH + O2 + H+ + Cerebrosterol <=> H2O + NADP + (24S)-Cholest-5-ene-3beta,7alpha,24-triol (rxn04987; conditional)
NAD + (24S)-Cholest-5-ene-3beta,7alpha,24-triol <=> NADH + H+ + 7alpha,24-Dihydroxy-4-cholesten-3-one (rxn14319; conditional)
  requires: cholest-5-ene-3beta,7alpha-diol 3beta-dehydrogenase (EC 1.1.1.181)
NADPH + O2 + H+ + 25-Hydroxycholesterol <=> H2O + NADP + 7alpha,25-Dihydroxycholesterol (rxn04988; conditional)
NAD + 7alpha,25-Dihydroxycholesterol <=> NADH + H+ + 7alpha,25-Dihydroxy-4-cholesten-3-one (rxn13980; conditional)
  requires: cholest-5-ene-3beta,7alpha-diol 3beta-dehydrogenase (EC 1.1.1.181)
NADPH + O2 + H+ + Cholesterol <=> H2O + NADP + 26-Hydroxycholesterol (rxn14072; conditional)
NADPH + O2 + H+ + 26-Hydroxycholesterol <=> H2O + NADP + 7alpha,27-Dihydroxycholesterol (rxn03499; conditional)
NAD + 7alpha,27-Dihydroxycholesterol <=> NADH + H+ + 7alpha,26-Dihydroxy-4-cholesten-3-one (rxn14174; conditional)
  requires: cholest-5-ene-3beta,7alpha-diol 3beta-dehydrogenase (EC 1.1.1.181)
2 NADPH + 2 O2 + H+ + 7alpha,26-Dihydroxy-4-cholesten-3-one <=> 3 H2O + 2 NADP + 7alpha-Hydroxy-3-oxo-4-cholestenoate (rxn14236; conditional)
NAD + 3beta,7alpha-Dihydroxy-5-cholestenoate <=> NADH + H+ + 7alpha-Hydroxy-3-oxo-4-cholestenoate (rxn14049; conditional)
  requires: cholest-5-ene-3beta,7alpha-diol 3beta-dehydrogenase (EC 1.1.1.181)
(25R)-3alpha,7alpha-Dihydroxy-5beta-cholestanoyl-CoA <=> (25S)-3alpha,7alpha-Dihydroxy-5beta-cholestanoyl-CoA (rxn14274; conditional)
H2O + Choloyl-CoA <=> CoA + H+ + Cholate (rxn05049; conditional)
NADPH + O2 + H+ + 3beta-Hydroxy-5-cholestenoate <=> H2O + NADP + 3beta,7alpha-Dihydroxy-5-cholestenoate (rxn14303; conditional)
2 NADPH + 2 O2 + H+ + 26-Hydroxycholesterol <=> 3 H2O + 2 NADP + 3beta-Hydroxy-5-cholestenoate (rxn14371; conditional)

These steps belong to the pathway Primary bile acid biosynthesis.